MNXR129410: protein-disulfide reductase (glutathione)

Reaction: 2 mercaptoethanol (MNXM1093356) + NADP(+) (MNXM5) = 2,2'-dithiodiethanol (MNXM14109) + H(+) (MNXM1) + NADPH (MNXM738702)
Mass and charge balanced.
EC numbers: 1.8.4.2 (protein-disulfide reductase (glutathione))

The same reaction in each source database:
- SABIO-RK 10067: H+ + NADPH + Hydroxyethyl disulfide = NADP+ + 2 2-Mercaptoethanol
